One subsystem of Casini2022 - Methanothermobacter marburgensis Marburg (BioModels MODEL2211290003), a genome-scale metabolic model of Methanothermobacter marburgensis str. Marburg: 1 reaction and 3 genes.

1. Nitrogenase, EC 1.18.6.1
   16 ATP + 16 water + 4 reduced ferredoxin + Nitrogen, dinitrogen → 16 ADP + 6 Intracellular proton, H+_c + H2, dihydrogen + 2 Ammonia + 16 Phosphate + 4 oxidized ferredoxin  (cytosol)
   Genes: ISG34_00715 and ISG34_00730 and ISG34_00735

Subsystem: Nitrogen fixation